EC 3.5.1.83: N-Acyl-D-aspartate deacylase (BRENDA)
Reaction: N-acyl-D-aspartate + H2O = a carboxylate + D-Aspartate
Class: Hydrolases > Acting on carbon-nitrogen bonds, other than peptide bonds > In linear amides
Synonyms: Aspartoacylase, Acetylaspartic deaminase, Acylase II, Aminoacylase II, N-Acetyl-L-aspartate amidohydrolase, N-Acetylaspartate amidohydrolase, N-Acyl-D-aspartate amidohydrolase, D-AAase, EC 3.5.1.15

Protein in Achromobacter xylosoxidans: subsp. xylosoxydans strain A-6 [Wakayama 1995]; studied in [Moriguchi 1993]
Natural substrates and products in Achromobacter xylosoxidans: inducible by N-acetyl-D-Asp [Moriguchi 1993]
Substrates and products in Achromobacter xylosoxidans: N-Acetyl-D-Asp + H2O -> acetate + D-Asp [Wakayama 1995, Moriguchi 1993]; N-Formyl-D-Asp + H2O -> Formate + D-Asp [Wakayama 1995, Moriguchi 1993]; N-Propanoyl-D-Asp + H2O -> Propanoate + D-Asp [Wakayama 1995, Moriguchi 1993]; Gly-D-Asp + H2O -> Glycine + Asp [Moriguchi 1993]; no activity with N-carbobenzoyl-D-Asp, N-acetyl-L-Asp, N-acetyl-D-Glu [Moriguchi 1993]; N-Butanoyl-D-Asp + H2O -> Butanoate + D-Asp [Moriguchi 1993]; N-glycyl-D-Asp + H2O -> Gly + D-Asp [Moriguchi 1993]
Inhibitors (-) in Achromobacter xylosoxidans: CaCl2 [Moriguchi 1993]; CoCl2 [Moriguchi 1993]; Cu2+ [Moriguchi 1993]; dithiothreitol [Moriguchi 1993]; FeCl2 [Moriguchi 1993]; Hg2+ [Moriguchi 1993]; iodoacetic acid [Moriguchi 1993]; MnCl2 [Moriguchi 1993]; NEM [Moriguchi 1993]; Ni2+ [Moriguchi 1993]; PCMB [Moriguchi 1993]; ZnCl2 [Moriguchi 1993]
KM in Achromobacter xylosoxidans: 0.033 mM for N-Butanoyl-D-Asp [Moriguchi 1993]; 0.194 mM for N-Propanoyl-D-Asp [Moriguchi 1993]; 1.11 mM for N-Glycyl-D-Asp [Moriguchi 1993]; 2.52 mM for N-Acetyl-D-Asp [Moriguchi 1993]; 12.5 mM for N-Formyl-D-Asp [Moriguchi 1993]
Specific activity in Achromobacter xylosoxidans: 2506 µmol/min/mg [Wakayama 1995]; 175 µmol/min/mg [Moriguchi 1993]
Subunits in Achromobacter xylosoxidans: monomer (1 * 53581, calculation from nucleotide sequence) [Wakayama 1995]; monomer (1 * 54000, SDS-PAGE) [Moriguchi 1993]
Molecular weight in Achromobacter xylosoxidans: 53581 Da (1 * 53581, calculation from nucleotide sequence) [Wakayama 1995]; 54000 Da (1 * 54000, SDS-PAGE) [Moriguchi 1993]; 56000 Da (gel filtration) [Moriguchi 1993]
pH optimum in Achromobacter xylosoxidans: 7.5-8 [Wakayama 1995, Moriguchi 1993]
Temperature optimum in Achromobacter xylosoxidans: 50 °C [Wakayama 1995, Moriguchi 1993]
pH stability in Achromobacter xylosoxidans: 4-11 (stable) [Wakayama 1995]; 8 (stable) [Moriguchi 1993]
Thermal stability in Achromobacter xylosoxidans: 45 °C (10 min, stable up to) [Wakayama 1995, Moriguchi 1993]; 50 °C (10 min, 40% loss of activity) [Moriguchi 1993]
Cloning in Achromobacter xylosoxidans: expression in Escherichia coli [Wakayama 1995]

References:
[Wakayama 1995] Wakayama, M.; Watanabe, E.; Takenaka, Y.; Miyamoto, Y.; Tau, Y.; Sakai, K.; Moriguchi, M. Cloning, expression, and nucleotide sequence of the N-acyl-D-aspartate amidohydrolase gene from Alcaligenes xylosoxydans subsp. xylosoxydans A-6 (1995), J. Ferment. Bioeng., 80, 311-317.
[Moriguchi 1993] Moriguchi, M.; Sakai, K.; Katsuno, Y.; Maki, T.; Wakayama, M. Purification and characterization of novel N-acyl-D-aspartate amidohydrolase from Alcaligenes xylosoxydans subsp. xylosoxydans A-6 (1993), Biosci. Biotechnol. Biochem., 57, 1145-1148.